1-Methyl-3-isobutylxanthine (part 27 of 34)
Homo sapiens, Comparative Toxicogenomics Database, MeSH D015056

- [INS protein co-treated with Dexamethasone co-treated with 1-Methyl-3-isobutylxanthine co-treated with Indomethacin co-treated with bisphenol F] results in increased expression of ZCCHC7 mRNA (PMID 28628672)
- [INS protein co-treated with Dexamethasone co-treated with 1-Methyl-3-isobutylxanthine co-treated with Indomethacin co-treated with bisphenol F] results in increased expression of ZDHHC17 mRNA (PMID 28628672)
- [INS protein co-treated with Dexamethasone co-treated with 1-Methyl-3-isobutylxanthine co-treated with Indomethacin co-treated with bisphenol F] results in increased expression of ZDHHC3 mRNA (PMID 28628672)
- [INS protein co-treated with Dexamethasone co-treated with 1-Methyl-3-isobutylxanthine co-treated with Indomethacin co-treated with bisphenol F] results in increased expression of ZDHHC9 mRNA (PMID 28628672)
- [INS protein co-treated with Dexamethasone co-treated with 1-Methyl-3-isobutylxanthine co-treated with Indomethacin co-treated with bisphenol F] results in increased expression of ZEB2 mRNA (PMID 28628672)
- [INS protein co-treated with Dexamethasone co-treated with 1-Methyl-3-isobutylxanthine co-treated with Indomethacin co-treated with bisphenol F] results in increased expression of ZFAND2A mRNA (PMID 28628672)
- [INS protein co-treated with Dexamethasone co-treated with 1-Methyl-3-isobutylxanthine co-treated with Indomethacin co-treated with bisphenol F] results in increased expression of ZFP36L2 mRNA (PMID 28628672)
- [INS protein co-treated with Dexamethasone co-treated with 1-Methyl-3-isobutylxanthine co-treated with Indomethacin co-treated with bisphenol F] results in increased expression of ZFP36 mRNA (PMID 28628672)
- [INS protein co-treated with Dexamethasone co-treated with 1-Methyl-3-isobutylxanthine co-treated with Indomethacin co-treated with bisphenol F] results in increased expression of ZFR mRNA (PMID 28628672)
- [INS protein co-treated with Dexamethasone co-treated with 1-Methyl-3-isobutylxanthine co-treated with Indomethacin co-treated with bisphenol F] results in increased expression of ZFYVE16 mRNA (PMID 28628672)
- [INS protein co-treated with Dexamethasone co-treated with 1-Methyl-3-isobutylxanthine co-treated with Indomethacin co-treated with bisphenol F] results in increased expression of ZFYVE1 mRNA (PMID 28628672)
- [INS protein co-treated with Dexamethasone co-treated with 1-Methyl-3-isobutylxanthine co-treated with Indomethacin co-treated with bisphenol F] results in increased expression of ZFYVE28 mRNA (PMID 28628672)
- [INS protein co-treated with Dexamethasone co-treated with 1-Methyl-3-isobutylxanthine co-treated with Indomethacin co-treated with bisphenol F] results in increased expression of ZMAT3 mRNA (PMID 28628672)
- [INS protein co-treated with Dexamethasone co-treated with 1-Methyl-3-isobutylxanthine co-treated with Indomethacin co-treated with bisphenol F] results in increased expression of ZMAT5 mRNA (PMID 28628672)
- [INS protein co-treated with Dexamethasone co-treated with 1-Methyl-3-isobutylxanthine co-treated with Indomethacin co-treated with bisphenol F] results in increased expression of ZMYND11 mRNA (PMID 28628672)
- [INS protein co-treated with Dexamethasone co-treated with 1-Methyl-3-isobutylxanthine co-treated with Indomethacin co-treated with bisphenol F] results in increased expression of ZNF101 mRNA (PMID 28628672)
- [INS protein co-treated with Dexamethasone co-treated with 1-Methyl-3-isobutylxanthine co-treated with Indomethacin co-treated with bisphenol F] results in increased expression of ZNF124 mRNA (PMID 28628672)
- [INS protein co-treated with Dexamethasone co-treated with 1-Methyl-3-isobutylxanthine co-treated with Indomethacin co-treated with bisphenol F] results in increased expression of ZNF189 mRNA (PMID 28628672)
- [INS protein co-treated with Dexamethasone co-treated with 1-Methyl-3-isobutylxanthine co-treated with Indomethacin co-treated with bisphenol F] results in increased expression of ZNF248 mRNA (PMID 28628672)
- [INS protein co-treated with Dexamethasone co-treated with 1-Methyl-3-isobutylxanthine co-treated with Indomethacin co-treated with bisphenol F] results in increased expression of ZNF267 mRNA (PMID 28628672)
- [INS protein co-treated with Dexamethasone co-treated with 1-Methyl-3-isobutylxanthine co-treated with Indomethacin co-treated with bisphenol F] results in increased expression of ZNF271P mRNA (PMID 28628672)
- [INS protein co-treated with Dexamethasone co-treated with 1-Methyl-3-isobutylxanthine co-treated with Indomethacin co-treated with bisphenol F] results in increased expression of ZNF292 mRNA (PMID 28628672)
- [INS protein co-treated with Dexamethasone co-treated with 1-Methyl-3-isobutylxanthine co-treated with Indomethacin co-treated with bisphenol F] results in increased expression of ZNF2 mRNA (PMID 28628672)
- [INS protein co-treated with Dexamethasone co-treated with 1-Methyl-3-isobutylxanthine co-treated with Indomethacin co-treated with bisphenol F] results in increased expression of ZNF317 mRNA (PMID 28628672)
- [INS protein co-treated with Dexamethasone co-treated with 1-Methyl-3-isobutylxanthine co-treated with Indomethacin co-treated with bisphenol F] results in increased expression of ZNF33A mRNA (PMID 28628672)
- [INS protein co-treated with Dexamethasone co-treated with 1-Methyl-3-isobutylxanthine co-treated with Indomethacin co-treated with bisphenol F] results in increased expression of ZNF358 mRNA (PMID 28628672)
- [INS protein co-treated with Dexamethasone co-treated with 1-Methyl-3-isobutylxanthine co-treated with Indomethacin co-treated with bisphenol F] results in increased expression of ZNF383 mRNA (PMID 28628672)
- [INS protein co-treated with Dexamethasone co-treated with 1-Methyl-3-isobutylxanthine co-treated with Indomethacin co-treated with bisphenol F] results in increased expression of ZNF410 mRNA (PMID 28628672)
- [INS protein co-treated with Dexamethasone co-treated with 1-Methyl-3-isobutylxanthine co-treated with Indomethacin co-treated with bisphenol F] results in increased expression of ZNF414 mRNA (PMID 28628672)
- [INS protein co-treated with Dexamethasone co-treated with 1-Methyl-3-isobutylxanthine co-treated with Indomethacin co-treated with bisphenol F] results in increased expression of ZNF518A mRNA (PMID 28628672)
- [INS protein co-treated with Dexamethasone co-treated with 1-Methyl-3-isobutylxanthine co-treated with Indomethacin co-treated with bisphenol F] results in increased expression of ZNF542P mRNA (PMID 28628672)
- [INS protein co-treated with Dexamethasone co-treated with 1-Methyl-3-isobutylxanthine co-treated with Indomethacin co-treated with bisphenol F] results in increased expression of ZNF543 mRNA (PMID 28628672)
- [INS protein co-treated with Dexamethasone co-treated with 1-Methyl-3-isobutylxanthine co-treated with Indomethacin co-treated with bisphenol F] results in increased expression of ZNF549 mRNA (PMID 28628672)
- [INS protein co-treated with Dexamethasone co-treated with 1-Methyl-3-isobutylxanthine co-treated with Indomethacin co-treated with bisphenol F] results in increased expression of ZNF564 mRNA (PMID 28628672)
- [INS protein co-treated with Dexamethasone co-treated with 1-Methyl-3-isobutylxanthine co-treated with Indomethacin co-treated with bisphenol F] results in increased expression of ZNF580 mRNA (PMID 28628672)
- [INS protein co-treated with Dexamethasone co-treated with 1-Methyl-3-isobutylxanthine co-treated with Indomethacin co-treated with bisphenol F] results in increased expression of ZNF621 mRNA (PMID 28628672)
- [INS protein co-treated with Dexamethasone co-treated with 1-Methyl-3-isobutylxanthine co-treated with Indomethacin co-treated with bisphenol F] results in increased expression of ZNF644 mRNA (PMID 28628672)
- [INS protein co-treated with Dexamethasone co-treated with 1-Methyl-3-isobutylxanthine co-treated with Indomethacin co-treated with bisphenol F] results in increased expression of ZNF688 mRNA (PMID 28628672)
- [INS protein co-treated with Dexamethasone co-treated with 1-Methyl-3-isobutylxanthine co-treated with Indomethacin co-treated with bisphenol F] results in increased expression of ZNF689 mRNA (PMID 28628672)
- [INS protein co-treated with Dexamethasone co-treated with 1-Methyl-3-isobutylxanthine co-treated with Indomethacin co-treated with bisphenol F] results in increased expression of ZNF706 mRNA (PMID 28628672)
- [INS protein co-treated with Dexamethasone co-treated with 1-Methyl-3-isobutylxanthine co-treated with Indomethacin co-treated with bisphenol F] results in increased expression of ZNF70 mRNA (PMID 28628672)
- [INS protein co-treated with Dexamethasone co-treated with 1-Methyl-3-isobutylxanthine co-treated with Indomethacin co-treated with bisphenol F] results in increased expression of ZNF713 mRNA (PMID 28628672)
- [INS protein co-treated with Dexamethasone co-treated with 1-Methyl-3-isobutylxanthine co-treated with Indomethacin co-treated with bisphenol F] results in increased expression of ZNF731P mRNA (PMID 28628672)
- [INS protein co-treated with Dexamethasone co-treated with 1-Methyl-3-isobutylxanthine co-treated with Indomethacin co-treated with bisphenol F] results in increased expression of ZNF761 mRNA (PMID 28628672)
- [INS protein co-treated with Dexamethasone co-treated with 1-Methyl-3-isobutylxanthine co-treated with Indomethacin co-treated with bisphenol F] results in increased expression of ZNF787 mRNA (PMID 28628672)
- [INS protein co-treated with Dexamethasone co-treated with 1-Methyl-3-isobutylxanthine co-treated with Indomethacin co-treated with bisphenol F] results in increased expression of ZNHIT3 mRNA (PMID 28628672)
- [INS protein co-treated with Dexamethasone co-treated with 1-Methyl-3-isobutylxanthine co-treated with Indomethacin co-treated with bisphenol F] results in increased expression of ZSCAN9 mRNA (PMID 28628672)
- [INS protein co-treated with Dexamethasone co-treated with 1-Methyl-3-isobutylxanthine co-treated with Indomethacin co-treated with bisphenol S] affects the expression of MMP19 mRNA (PMID 28628672)
- [INS protein co-treated with Dexamethasone co-treated with 1-Methyl-3-isobutylxanthine co-treated with Indomethacin co-treated with bisphenol S] results in decreased expression of ITGA5 mRNA (PMID 28628672)
- [INS protein co-treated with Dexamethasone co-treated with 1-Methyl-3-isobutylxanthine co-treated with Indomethacin co-treated with bisphenol S] results in decreased expression of ITIH4 mRNA (PMID 28628672)
- [INS protein co-treated with Dexamethasone co-treated with 1-Methyl-3-isobutylxanthine co-treated with Indomethacin co-treated with bisphenol S] results in decreased expression of ITPKC mRNA (PMID 28628672)
- [INS protein co-treated with Dexamethasone co-treated with 1-Methyl-3-isobutylxanthine co-treated with Indomethacin co-treated with bisphenol S] results in decreased expression of ITPR3 mRNA (PMID 28628672)
- [INS protein co-treated with Dexamethasone co-treated with 1-Methyl-3-isobutylxanthine co-treated with Indomethacin co-treated with bisphenol S] results in decreased expression of ITPRIPL2 mRNA (PMID 28628672)
- [INS protein co-treated with Dexamethasone co-treated with 1-Methyl-3-isobutylxanthine co-treated with Indomethacin co-treated with bisphenol S] results in decreased expression of JUP mRNA (PMID 28628672)
- [INS protein co-treated with Dexamethasone co-treated with 1-Methyl-3-isobutylxanthine co-treated with Indomethacin co-treated with bisphenol S] results in decreased expression of KAT2A mRNA (PMID 28628672)
- [INS protein co-treated with Dexamethasone co-treated with 1-Methyl-3-isobutylxanthine co-treated with Indomethacin co-treated with bisphenol S] results in decreased expression of KIAA0319L mRNA (PMID 28628672)
- [INS protein co-treated with Dexamethasone co-treated with 1-Methyl-3-isobutylxanthine co-treated with Indomethacin co-treated with bisphenol S] results in decreased expression of KIF2C mRNA (PMID 28628672)
- [INS protein co-treated with Dexamethasone co-treated with 1-Methyl-3-isobutylxanthine co-treated with Indomethacin co-treated with bisphenol S] results in decreased expression of KLHDC4 mRNA (PMID 28628672)
- [INS protein co-treated with Dexamethasone co-treated with 1-Methyl-3-isobutylxanthine co-treated with Indomethacin co-treated with bisphenol S] results in decreased expression of KLHL18 mRNA (PMID 28628672)
- [INS protein co-treated with Dexamethasone co-treated with 1-Methyl-3-isobutylxanthine co-treated with Indomethacin co-treated with bisphenol S] results in decreased expression of KLHL22 mRNA (PMID 28628672)
- [INS protein co-treated with Dexamethasone co-treated with 1-Methyl-3-isobutylxanthine co-treated with Indomethacin co-treated with bisphenol S] results in decreased expression of KRABD5 mRNA (PMID 28628672)
- [INS protein co-treated with Dexamethasone co-treated with 1-Methyl-3-isobutylxanthine co-treated with Indomethacin co-treated with bisphenol S] results in decreased expression of KRT34 mRNA (PMID 28628672)
- [INS protein co-treated with Dexamethasone co-treated with 1-Methyl-3-isobutylxanthine co-treated with Indomethacin co-treated with bisphenol S] results in decreased expression of LARP6 mRNA (PMID 28628672)
- [INS protein co-treated with Dexamethasone co-treated with 1-Methyl-3-isobutylxanthine co-treated with Indomethacin co-treated with bisphenol S] results in decreased expression of LDAF1 mRNA (PMID 28628672)
- [INS protein co-treated with Dexamethasone co-treated with 1-Methyl-3-isobutylxanthine co-treated with Indomethacin co-treated with bisphenol S] results in decreased expression of LDB1 mRNA (PMID 28628672)
- [INS protein co-treated with Dexamethasone co-treated with 1-Methyl-3-isobutylxanthine co-treated with Indomethacin co-treated with bisphenol S] results in decreased expression of LINC00265 mRNA (PMID 28628672)
- [INS protein co-treated with Dexamethasone co-treated with 1-Methyl-3-isobutylxanthine co-treated with Indomethacin co-treated with bisphenol S] results in decreased expression of LINC00312 mRNA (PMID 28628672)
- [INS protein co-treated with Dexamethasone co-treated with 1-Methyl-3-isobutylxanthine co-treated with Indomethacin co-treated with bisphenol S] results in decreased expression of LINC00597 mRNA (PMID 28628672)
- [INS protein co-treated with Dexamethasone co-treated with 1-Methyl-3-isobutylxanthine co-treated with Indomethacin co-treated with bisphenol S] results in decreased expression of LINC01000 mRNA (PMID 28628672)
- [INS protein co-treated with Dexamethasone co-treated with 1-Methyl-3-isobutylxanthine co-treated with Indomethacin co-treated with bisphenol S] results in decreased expression of LINC01554 mRNA (PMID 28628672)
- [INS protein co-treated with Dexamethasone co-treated with 1-Methyl-3-isobutylxanthine co-treated with Indomethacin co-treated with bisphenol S] results in decreased expression of LMNA mRNA (PMID 28628672)
- [INS protein co-treated with Dexamethasone co-treated with 1-Methyl-3-isobutylxanthine co-treated with Indomethacin co-treated with bisphenol S] results in decreased expression of LONRF2 mRNA (PMID 28628672)
- [INS protein co-treated with Dexamethasone co-treated with 1-Methyl-3-isobutylxanthine co-treated with Indomethacin co-treated with bisphenol S] results in decreased expression of LRP1 mRNA (PMID 28628672)
- [INS protein co-treated with Dexamethasone co-treated with 1-Methyl-3-isobutylxanthine co-treated with Indomethacin co-treated with bisphenol S] results in decreased expression of LRRC37A2 mRNA (PMID 28628672)
- [INS protein co-treated with Dexamethasone co-treated with 1-Methyl-3-isobutylxanthine co-treated with Indomethacin co-treated with bisphenol S] results in decreased expression of LRWD1 mRNA (PMID 28628672)
- [INS protein co-treated with Dexamethasone co-treated with 1-Methyl-3-isobutylxanthine co-treated with Indomethacin co-treated with bisphenol S] results in decreased expression of LTBP1 mRNA (PMID 28628672)
- [INS protein co-treated with Dexamethasone co-treated with 1-Methyl-3-isobutylxanthine co-treated with Indomethacin co-treated with bisphenol S] results in decreased expression of LUC7L mRNA (PMID 28628672)
- [INS protein co-treated with Dexamethasone co-treated with 1-Methyl-3-isobutylxanthine co-treated with Indomethacin co-treated with bisphenol S] results in decreased expression of LY6K mRNA (PMID 28628672)
- [INS protein co-treated with Dexamethasone co-treated with 1-Methyl-3-isobutylxanthine co-treated with Indomethacin co-treated with bisphenol S] results in decreased expression of LYG1 mRNA (PMID 28628672)
- [INS protein co-treated with Dexamethasone co-treated with 1-Methyl-3-isobutylxanthine co-treated with Indomethacin co-treated with bisphenol S] results in decreased expression of MAB21L1 mRNA (PMID 28628672)
- [INS protein co-treated with Dexamethasone co-treated with 1-Methyl-3-isobutylxanthine co-treated with Indomethacin co-treated with bisphenol S] results in decreased expression of MACF1 mRNA (PMID 28628672)
- [INS protein co-treated with Dexamethasone co-treated with 1-Methyl-3-isobutylxanthine co-treated with Indomethacin co-treated with bisphenol S] results in decreased expression of MACROH2A1 mRNA (PMID 28628672)
- [INS protein co-treated with Dexamethasone co-treated with 1-Methyl-3-isobutylxanthine co-treated with Indomethacin co-treated with bisphenol S] results in decreased expression of MALAT1 mRNA (PMID 28628672)
- [INS protein co-treated with Dexamethasone co-treated with 1-Methyl-3-isobutylxanthine co-treated with Indomethacin co-treated with bisphenol S] results in decreased expression of MAP1A mRNA (PMID 28628672)
- [INS protein co-treated with Dexamethasone co-treated with 1-Methyl-3-isobutylxanthine co-treated with Indomethacin co-treated with bisphenol S] results in decreased expression of MAP3K10 mRNA (PMID 28628672)
- [INS protein co-treated with Dexamethasone co-treated with 1-Methyl-3-isobutylxanthine co-treated with Indomethacin co-treated with bisphenol S] results in decreased expression of MAPKBP1 mRNA (PMID 28628672)
- [INS protein co-treated with Dexamethasone co-treated with 1-Methyl-3-isobutylxanthine co-treated with Indomethacin co-treated with bisphenol S] results in decreased expression of MAST4 mRNA (PMID 28628672)
- [INS protein co-treated with Dexamethasone co-treated with 1-Methyl-3-isobutylxanthine co-treated with Indomethacin co-treated with bisphenol S] results in decreased expression of MASTL mRNA (PMID 28628672)
- [INS protein co-treated with Dexamethasone co-treated with 1-Methyl-3-isobutylxanthine co-treated with Indomethacin co-treated with bisphenol S] results in decreased expression of MCFD2 mRNA (PMID 28628672)
- [INS protein co-treated with Dexamethasone co-treated with 1-Methyl-3-isobutylxanthine co-treated with Indomethacin co-treated with bisphenol S] results in decreased expression of MCOLN1 mRNA (PMID 28628672)
- [INS protein co-treated with Dexamethasone co-treated with 1-Methyl-3-isobutylxanthine co-treated with Indomethacin co-treated with bisphenol S] results in decreased expression of MDN1 mRNA (PMID 28628672)
- [INS protein co-treated with Dexamethasone co-treated with 1-Methyl-3-isobutylxanthine co-treated with Indomethacin co-treated with bisphenol S] results in decreased expression of METTL21A mRNA (PMID 28628672)
- [INS protein co-treated with Dexamethasone co-treated with 1-Methyl-3-isobutylxanthine co-treated with Indomethacin co-treated with bisphenol S] results in decreased expression of MICALL2 mRNA (PMID 28628672)
- [INS protein co-treated with Dexamethasone co-treated with 1-Methyl-3-isobutylxanthine co-treated with Indomethacin co-treated with bisphenol S] results in decreased expression of MOGAT1 mRNA (PMID 28628672)
- [INS protein co-treated with Dexamethasone co-treated with 1-Methyl-3-isobutylxanthine co-treated with Indomethacin co-treated with bisphenol S] results in decreased expression of MOGS mRNA (PMID 28628672)
- [INS protein co-treated with Dexamethasone co-treated with 1-Methyl-3-isobutylxanthine co-treated with Indomethacin co-treated with bisphenol S] results in decreased expression of MOSMO mRNA (PMID 28628672)
- [INS protein co-treated with Dexamethasone co-treated with 1-Methyl-3-isobutylxanthine co-treated with Indomethacin co-treated with bisphenol S] results in decreased expression of MRFAP1 mRNA (PMID 28628672)
- [INS protein co-treated with Dexamethasone co-treated with 1-Methyl-3-isobutylxanthine co-treated with Indomethacin co-treated with bisphenol S] results in decreased expression of MRPL42P5 mRNA (PMID 28628672)
- [INS protein co-treated with Dexamethasone co-treated with 1-Methyl-3-isobutylxanthine co-treated with Indomethacin co-treated with bisphenol S] results in decreased expression of MRPS6 mRNA (PMID 28628672)
- [INS protein co-treated with Dexamethasone co-treated with 1-Methyl-3-isobutylxanthine co-treated with Indomethacin co-treated with bisphenol S] results in decreased expression of MSH3 mRNA (PMID 28628672)
- [INS protein co-treated with Dexamethasone co-treated with 1-Methyl-3-isobutylxanthine co-treated with Indomethacin co-treated with bisphenol S] results in decreased expression of MSTO1 mRNA (PMID 28628672)
- [INS protein co-treated with Dexamethasone co-treated with 1-Methyl-3-isobutylxanthine co-treated with Indomethacin co-treated with bisphenol S] results in decreased expression of MT2A mRNA (PMID 28628672)
- [INS protein co-treated with Dexamethasone co-treated with 1-Methyl-3-isobutylxanthine co-treated with Indomethacin co-treated with bisphenol S] results in decreased expression of MTG2 mRNA (PMID 28628672)
- [INS protein co-treated with Dexamethasone co-treated with 1-Methyl-3-isobutylxanthine co-treated with Indomethacin co-treated with bisphenol S] results in decreased expression of MTMR9LP mRNA (PMID 28628672)
- [INS protein co-treated with Dexamethasone co-treated with 1-Methyl-3-isobutylxanthine co-treated with Indomethacin co-treated with bisphenol S] results in decreased expression of MXD4 mRNA (PMID 28628672)
- [INS protein co-treated with Dexamethasone co-treated with 1-Methyl-3-isobutylxanthine co-treated with Indomethacin co-treated with bisphenol S] results in decreased expression of MYCBP2 mRNA (PMID 28628672)
- [INS protein co-treated with Dexamethasone co-treated with 1-Methyl-3-isobutylxanthine co-treated with Indomethacin co-treated with bisphenol S] results in decreased expression of MYO19 mRNA (PMID 28628672)
- [INS protein co-treated with Dexamethasone co-treated with 1-Methyl-3-isobutylxanthine co-treated with Indomethacin co-treated with bisphenol S] results in decreased expression of MYO1C mRNA (PMID 28628672)
- [INS protein co-treated with Dexamethasone co-treated with 1-Methyl-3-isobutylxanthine co-treated with Indomethacin co-treated with bisphenol S] results in decreased expression of MYO5A mRNA (PMID 28628672)
- [INS protein co-treated with Dexamethasone co-treated with 1-Methyl-3-isobutylxanthine co-treated with Indomethacin co-treated with bisphenol S] results in decreased expression of MYO9A mRNA (PMID 28628672)
- [INS protein co-treated with Dexamethasone co-treated with 1-Methyl-3-isobutylxanthine co-treated with Indomethacin co-treated with bisphenol S] results in decreased expression of MYOF mRNA (PMID 28628672)
- [INS protein co-treated with Dexamethasone co-treated with 1-Methyl-3-isobutylxanthine co-treated with Indomethacin co-treated with bisphenol S] results in decreased expression of MYPN mRNA (PMID 28628672)
- [INS protein co-treated with Dexamethasone co-treated with 1-Methyl-3-isobutylxanthine co-treated with Indomethacin co-treated with bisphenol S] results in decreased expression of NABP1 mRNA (PMID 28628672)
- [INS protein co-treated with Dexamethasone co-treated with 1-Methyl-3-isobutylxanthine co-treated with Indomethacin co-treated with bisphenol S] results in decreased expression of NAV1 mRNA (PMID 28628672)
- [INS protein co-treated with Dexamethasone co-treated with 1-Methyl-3-isobutylxanthine co-treated with Indomethacin co-treated with bisphenol S] results in decreased expression of NBPF10 mRNA (PMID 28628672)
- [INS protein co-treated with Dexamethasone co-treated with 1-Methyl-3-isobutylxanthine co-treated with Indomethacin co-treated with bisphenol S] results in decreased expression of NBPF14 mRNA (PMID 28628672)
- [INS protein co-treated with Dexamethasone co-treated with 1-Methyl-3-isobutylxanthine co-treated with Indomethacin co-treated with bisphenol S] results in decreased expression of NBPF3 mRNA (PMID 28628672)
- [INS protein co-treated with Dexamethasone co-treated with 1-Methyl-3-isobutylxanthine co-treated with Indomethacin co-treated with bisphenol S] results in decreased expression of NCEH1 mRNA (PMID 28628672)
- [INS protein co-treated with Dexamethasone co-treated with 1-Methyl-3-isobutylxanthine co-treated with Indomethacin co-treated with bisphenol S] results in decreased expression of NCOR1 mRNA (PMID 28628672)
- [INS protein co-treated with Dexamethasone co-treated with 1-Methyl-3-isobutylxanthine co-treated with Indomethacin co-treated with bisphenol S] results in decreased expression of NCOR2 mRNA (PMID 28628672)
- [INS protein co-treated with Dexamethasone co-treated with 1-Methyl-3-isobutylxanthine co-treated with Indomethacin co-treated with bisphenol S] results in decreased expression of NDC80 mRNA (PMID 28628672)
- [INS protein co-treated with Dexamethasone co-treated with 1-Methyl-3-isobutylxanthine co-treated with Indomethacin co-treated with bisphenol S] results in decreased expression of NDUFB9 mRNA (PMID 28628672)
- [INS protein co-treated with Dexamethasone co-treated with 1-Methyl-3-isobutylxanthine co-treated with Indomethacin co-treated with bisphenol S] results in decreased expression of NDUFS1 mRNA (PMID 28628672)
- [INS protein co-treated with Dexamethasone co-treated with 1-Methyl-3-isobutylxanthine co-treated with Indomethacin co-treated with bisphenol S] results in decreased expression of NET1 mRNA (PMID 28628672)
- [INS protein co-treated with Dexamethasone co-treated with 1-Methyl-3-isobutylxanthine co-treated with Indomethacin co-treated with bisphenol S] results in decreased expression of NFAT5 mRNA (PMID 28628672)
- [INS protein co-treated with Dexamethasone co-treated with 1-Methyl-3-isobutylxanthine co-treated with Indomethacin co-treated with bisphenol S] results in decreased expression of NFS1 mRNA (PMID 28628672)
- [INS protein co-treated with Dexamethasone co-treated with 1-Methyl-3-isobutylxanthine co-treated with Indomethacin co-treated with bisphenol S] results in decreased expression of NINL mRNA (PMID 28628672)
- [INS protein co-treated with Dexamethasone co-treated with 1-Methyl-3-isobutylxanthine co-treated with Indomethacin co-treated with bisphenol S] results in decreased expression of NKTR mRNA (PMID 28628672)
- [INS protein co-treated with Dexamethasone co-treated with 1-Methyl-3-isobutylxanthine co-treated with Indomethacin co-treated with bisphenol S] results in decreased expression of NOP56P2 mRNA (PMID 28628672)
- [INS protein co-treated with Dexamethasone co-treated with 1-Methyl-3-isobutylxanthine co-treated with Indomethacin co-treated with bisphenol S] results in decreased expression of NOTCH2 mRNA (PMID 28628672)
- [INS protein co-treated with Dexamethasone co-treated with 1-Methyl-3-isobutylxanthine co-treated with Indomethacin co-treated with bisphenol S] results in decreased expression of NOTCH2NLA mRNA (PMID 28628672)
- [INS protein co-treated with Dexamethasone co-treated with 1-Methyl-3-isobutylxanthine co-treated with Indomethacin co-treated with bisphenol S] results in decreased expression of NPFF mRNA (PMID 28628672)
- [INS protein co-treated with Dexamethasone co-treated with 1-Methyl-3-isobutylxanthine co-treated with Indomethacin co-treated with bisphenol S] results in decreased expression of NPHS2 mRNA (PMID 28628672)
- [INS protein co-treated with Dexamethasone co-treated with 1-Methyl-3-isobutylxanthine co-treated with Indomethacin co-treated with bisphenol S] results in decreased expression of NPIPA1 mRNA (PMID 28628672)
- [INS protein co-treated with Dexamethasone co-treated with 1-Methyl-3-isobutylxanthine co-treated with Indomethacin co-treated with bisphenol S] results in decreased expression of NPIPB15 mRNA (PMID 28628672)
- [INS protein co-treated with Dexamethasone co-treated with 1-Methyl-3-isobutylxanthine co-treated with Indomethacin co-treated with bisphenol S] results in decreased expression of NPIPB1P mRNA (PMID 28628672)
- [INS protein co-treated with Dexamethasone co-treated with 1-Methyl-3-isobutylxanthine co-treated with Indomethacin co-treated with bisphenol S] results in decreased expression of NPIPB3 mRNA (PMID 28628672)
- [INS protein co-treated with Dexamethasone co-treated with 1-Methyl-3-isobutylxanthine co-treated with Indomethacin co-treated with bisphenol S] results in decreased expression of NPIPB5 mRNA (PMID 28628672)
- [INS protein co-treated with Dexamethasone co-treated with 1-Methyl-3-isobutylxanthine co-treated with Indomethacin co-treated with bisphenol S] results in decreased expression of NPIPB7 mRNA (PMID 28628672)
- [INS protein co-treated with Dexamethasone co-treated with 1-Methyl-3-isobutylxanthine co-treated with Indomethacin co-treated with bisphenol S] results in decreased expression of NSUN5 mRNA (PMID 28628672)
- [INS protein co-treated with Dexamethasone co-treated with 1-Methyl-3-isobutylxanthine co-treated with Indomethacin co-treated with bisphenol S] results in decreased expression of NSUN5P1 mRNA (PMID 28628672)
- [INS protein co-treated with Dexamethasone co-treated with 1-Methyl-3-isobutylxanthine co-treated with Indomethacin co-treated with bisphenol S] results in decreased expression of NXF1 mRNA (PMID 28628672)
- [INS protein co-treated with Dexamethasone co-treated with 1-Methyl-3-isobutylxanthine co-treated with Indomethacin co-treated with bisphenol S] results in decreased expression of OBSL1 mRNA (PMID 28628672)
